Pathway figure: Nano Modification of Antrodia Cinnamomea Exhibits Anti-Inflammatory Action and Improves the Migratory Potential of Myogenic Progenitors
Paper: Nano Modification of Antrodia Cinnamomea Exhibits Anti-Inflammatory Action and Improves the Migratory Potential of Myogenic Progenitors. Mridula P. Menon, et al. Cells. 2022 Aug;11(16):2512. PMC9406806, F8
Possible Homo sapiens genes, matched automatically to the figure's text: FZD4, WNT5A, CTNNB1, DDX5, TCF4, TH, CDH2
Possible Mus musculus genes, matched automatically to the figure's text: Fzd4, Wnt5a, Ctnnb1, Ddx5, Tcf4, ac, Th, Cdh2, Ezh2

Caption: Demonstration of the signaling pathway triggered by IC in C2C12 myoblasts.
